Text mining of the figure suggests these Homo sapiens genes: SMURF2, USP15, RELA, SMAD7, SMAD6, TRAF4, KEAP1, RNF4, RNF11
Text mining of the figure suggests these Mus musculus genes: Smurf2, Usp15, Rela, Smad7, Smad6, Traf4, Keap1, Rnf4, Rnf11

Caption: The roles of ubiquitylation and SUMOylation in the modulation of TGF-β, NF-κB, and Nrf2 in DN. (A) USP15 deubiquitylates TGF-βR and rescues it from SMURF2-mediated degradation, which induces the upregulation of TGF-β signaling and consequent exacerbation of fibrosis and DN. USP15 also binds to SMAD7, forming a complex with SMURF2 that negatively regulates TGF-β. SMAD6 recruits A20 to deubiquitylate TRAF6, consequently inducing the inactivation of TRAF6, which negatively regulates the non-canonical TGF-β pathway. The SUMOylation of SMURF2 upregulates the TGF-β signal. RNF11 is a positive regulator of TGF-β, positively correlated with fibrosis and the severity of DN. (B) Ubiquitylation-mediated phosphorylation of IκB allows the activation of the NF-κB complex, which exerts a pro-inflammatory effect during DN. SUMO-1 is directly conjugated to IκBα at residues K21 and K22, which prevents IκBα from SUMOylation-mediated IκBα degradation. Besides, RelA induces NF-κB repression, while SUMOylation-mediated p100 and NEMO promote NF-κB activation. (C) Keap1-mediated ubiquitylation of Nrf2 via cullin 3 and the Keap1-independent function of Nrf2 via β-TrCP degrade Nrf2 and weaken the antioxidative stress ability, which in turn exacerbates DN. RNF4 mediates the polyubiquitylation of polySUMOylated Nrf2, leading to its subsequent degradation in PML NBs. However, RNF11 positively regulates nuclear Nrf2 levels during oxidative stress through the RNF11-mediated s-linked ubiquitylation of Nrf2, which results in the stabilization of Nrf2 within PML NBs. NF-κB, nuclear factor-kappa B; TGF-β, transforming growth factor β; Nrf2, NF-E2-related factor 2; DN, diabetic nephropathy; USP15, ubiquitin-specific protease 15; TGF-βR, TGF-β receptor; SMURF, SMAD ubiquitylation regulatory factor; TRAF6, TNF receptor-associated factor 6; RNF, really interesting new gene (RING) finger protein 11; NEMO, nuclear factor (NF)-κB essential modulator; PML NB, promyelocytic leukemia nuclear bodies.
Paper: An Overview of the Posttranslational Modifications and Related Molecular Mechanisms in Diabetic Nephropathy. Yu Cao, et al. Front Cell Dev Biol. 2021;9:630401. PMC8193943, F2
Pathway figure: Posttranslational Modifications and Related Molecular Mechanisms in Diabetic Nephropathy
